A KEGG ortholog group

Reactions catalysed
- 9alpha-Copalyl diphosphate <=> Stemar-13-ene + Diphosphate (R09115)

Pathways
- Diterpenoid biosynthesis (map00904)
- Biosynthesis of secondary metabolites (map01110)

Functional classification
- Enzymes > 4. Lyases > 4.2  Carbon-oxygen lyases > 4.2.3  Acting on phosphates > 4.2.3.33  this ortholog

This ortholog is stemar-13-ene synthase.
KEGG ortholog K14044
Symbol: KSL8, DTC2
EC: 4.2.3.33

Genes in model organisms
- Oryza sativa japonica (Japanese rice): 136354096

Cross-references
- GO: 0034278

References
- Nemoto T et al. Stemar-13-ene synthase, a diterpene cyclase involved in the biosynthesis of the phytoalexin oryzalexin S in rice. FEBS Lett 571:182-6 (2004) PMID:15280039
